MetaCyc pathway: benzimidazolyl adenosylcobamide biosynthesis from adenosylcobinamide-GDP

3 reactions in ModelSEED biochemistry, ordered through shared intermediates.

1. rxn43847 | unnamed reaction | Nicotinate ribonucleotide + Benzimidazole <=> H+ + Niacin + N1-(5'-phospho-alpha-D-ribosyl)-benzimidazole
2. rxn47628 | unnamed reaction | Adenosylcobinamide-GDP + N1-(5'-phospho-alpha-D-ribosyl)-benzimidazole <=> H+ + GMP + Coalpha-[alpha-(benzimidazolyl)]-Cobeta-adenosylcobamide 5'-phosphate
3. rxn46279 | unnamed reaction | H2O + Coalpha-[alpha-(benzimidazolyl)]-Cobeta-adenosylcobamide 5'-phosphate <=> Phosphate + Coalpha-[alpha-(benzimidazolyl)]-Cobeta-adenosylcobamide

Classes: Adenosylcobamide Biosynthesis; Cobamide de novo Biosynthesis; Cobamide Biosynthesis; Vitamin Biosynthesis; Cofactor, Prosthetic Group, Electron Carrier, and Vitamin Biosynthesis